Reaction: NAD+ + Pregnan-21-ol <-> NADH + H+ + Pregnan-21-al (SABIO-RK)
KEGG Reaction: R03043